# Oxalosis
Organism: Homo sapiens
Source: DisGeNet, disease

Members (5):
1. CCL2, CCL5, IL6, NFKB1, SLC26A1